Poly Adenosine Diphosphate Ribose
organism not stated, Comparative Toxicogenomics Database, MeSH D011064

Interactions in context:
- [PARG protein results in increased degradation of Poly Adenosine Diphosphate Ribose] which results in increased abundance of Cyclic ADP-Ribose (PMID 28525621)
- PARG protein results in increased metabolism of Poly Adenosine Diphosphate Ribose (PMID 20878536)

Effects on cell and tissue processes:
- [N-(oxo-5,6-dihydrophenanthridin-2-yl)-N,N-dimethylacetamide hydrochloride results in increased negative regulation of NAD+ ADP-ribosyltransferase activity] which results in decreased chemical synthesis of Poly Adenosine Diphosphate Ribose (PMID 15370362)
